ADP-D-glycero-D-manno-heptose (cpd03830) in ModelSEED biochemistry

formula C17H25N5O16P2, charge -2, mass 617.0; SMILES Nc1ncnc2c1ncn2[C@@H]1O[C@H](COP(=O)([O-])OP(=O)([O-])O[C@@H]2O[C@H]([C@H](O)CO)[C@@H](O)[C@H](O)[C@@H]2O)[C@@H](O)[C@H]1O; InChIKey KMSFWBYFWSKGGR-FQBROAFUSA-L

Synonyms: 2-[[[5-[(6-amino-9H-purin-9-yl)]-3,4-dihydroxy-tetrahydrofuran- 2-yl]methoxy-hydroxy-phosphinoyl]oxy-hydroxy-phosphinoyl]oxy-6- (1,2-dihydroxyethyl)tetrahydropyran-3,4,5-triol; ADP-D-beta-D-heptose; ADP-D-glycero-beta-D-manno-heptose; adenine 5'-[3-(D-glycero-beta-D-manno-heptopyranosyl) diphosphate]

KEGG C06397; MetaCyc ADP-D-GLYCERO-D-MANNO-HEPTOSE; ChEBI 59967; BiGG adphep_DD

Formed in:
- ATP + H+ + D-Glycero-D-manno-heptose1-phosphate <=> PPi + ADP-D-glycero-D-manno-heptose (rxn03916, EC 2.7.7.70)
Consumed in:
- ADP-D-glycero-D-manno-heptose <=> ADP-L-glycero-D-manno-heptose (rxn03511, EC 5.1.3.20)
- 2 UDP-glucose + UDP-galactose + ADP-D-glycero-D-manno-heptose + ADP-L-glycero-D-manno-heptose + KDO-lipidIV-A-HP + ADP-L-glycero-D-manno-heptose-7-phosphate <=> 3 ADP + 3 UDP + core-lps-hp (rxn10909)
- UDP-glucose + 2 UDP-N-acetylglucosamine + 2 UDP-galactose + 3 GDP-L-fucose + ADP-D-glycero-D-manno-heptose + core-lps-hp <=> ADP + 5 UDP + 3 GDP + LipopolysacharideHpspecific (rxn10920)
- ATP + 3 UDP-galactose + UDP-N-acetyl-D-galactosamine + ADP-D-glycero-D-manno-heptose + Kdo8N-lipid (A) <=> 2 ADP + 3 UDP + 6 H+ + UMP + lps (S. oneidensis MR-1) (rxn13721)
- ADP-D-glycero-D-manno-heptose + alpha-D-Glu-(1->3)-[alpha-D-Glu-(1->6)]3-alpha-D,D-Hep-(1->3)-beta-L-Fuc-(1->3)-alpha-D-GlcNAc-diphospho-ditrans,octacis-undecaprenol <=> ADP + H+ + alpha-D,D-Hep-(1->3)-alpha-D-Glu-(1->3)-[alpha-D-Glu-(1->6)]3-alpha-D,D-Hep-(1->3)-beta-L-Fuc-(1->3)-alpha-D-GlcNAc-diphospho-ditrans,octacis-undecaprenol (rxn57897)
- ADP-D-glycero-D-manno-heptose + beta-L-Fuc-(1->3)-alpha-D-GlcNAc-PP-Und <=> ADP + H+ + alpha-D,D-Hep-(1->3)-beta-L-Fuc-(1->3)-alpha-D-GlcNAc-diphospho-ditrans,octacis-undecaprenol (rxn58777)
- ADP-D-glycero-D-manno-heptose + alpha-Hep-(1->3)-alpha-Hep-(1->5)-tetra-acylated lipid A (H. pylori) <=> ADP + H+ + alpha-D,D-Hep-(1->2)-alpha-L,D-Hep-(1->3)-alpha-L,D-Hep-(1->5)-tetra-acylated lipid A (H. pylori) (rxn59096)
- ADP-D-glycero-D-manno-heptose + alpha-D,D-Hep-(1->3)-alpha-D-Glu-(1->3)-[alpha-D-Glu-(1->6)]3-alpha-D,D-Hep-(1->3)-beta-L-Fuc-(1->3)-alpha-D-GlcNAc-diphospho-ditrans,octacis-undecaprenol <=> ADP + H+ + [alpha-D,D-Hep-(1->3)]2-alpha-D-Glu-(1->3)-[alpha-D-Glu-(1->6)]3-alpha-D,D-Hep-(1->3)-beta-L-Fuc-(1->3)-alpha-D-GlcNAc-diphospho-ditrans,octacis-undecaprenol (rxn59532)
- ADP-D-glycero-D-manno-heptose + [alpha-D,D-Hep-(1->3)]2-alpha-D-Glu-(1->3)-[alpha-D-Glu-(1->6)]3-alpha-D,D-Hep-(1->3)-beta-L-Fuc-(1->3)-alpha-D-GlcNAc-diphospho-ditrans,octacis-undecaprenol <=> ADP + H+ + [alpha-D,D-Hep-(1->3)]3-alpha-D-Glu-(1->3)-[alpha-D-Glu-(1->6)]3-alpha-D,D-Hep-(1->3)-beta-L-Fuc-(1->3)-alpha-D-GlcNAc-diphospho-ditrans,octacis-undecaprenol (rxn60295)